Phosphoglycerate mutase (gene PGAM1, UniProt Q0D2Q6, HMDBP09157, locus 10q25.3)

Organism: Homo sapiens
Type: enzyme
General function: Involved in catalytic activity
Domains: PGAM (PF00300)

Associated metabolites:
2-Phosphoglyceric acid

Gene Ontology:
Function: catalytic activity; isomerase activity; intramolecular transferase activity; intramolecular transferase activity, phosphotransferases
Process: metabolic process; small molecule metabolic process; alcohol metabolic process; monosaccharide metabolic process; hexose metabolic process; glucose metabolic process; glucose catabolic process; glycolysis

References:
PMID 15489334